# Transferred to 7.6.2.7
EC 3.6.3.36
Class: Hydrolases > Acting on acid anhydrides > Acting on acid anhydrides to catalyse transmembrane movement of substances

Comment
  Transferred entry: taurine-transporting ATPase. Now EC 7.6.2.7, taurine-transporting ATPase

History
  EC 3.6.3.36 created 2000, deleted 2018
